Antiestrogen activity leading to ovarian adenomas and granular cell tumors in the mouse
Adverse outcome pathway 165, AOP-Wiki. Short name: Antiestrogens and ovarian adenomas/granular cell tumors

Abstract:
This putative adverse outcome pathway (AOP) outlines potential key events leading to a tumor outcome in standard carcinogenicity models. This information is based largely on modes of action described previously in cited literature sources and is intended as a resource template for AOP development and data organization. Presentation in this Wiki does not indicate EPA acceptance of a particular pathway for a given reference agent, only that the information has been proposed in some manner. In addition, this putative AOP relates to the model species indicated and does not directly address issues of human relevance.

Events in order:
1. Key event: Decreased, Ovarian E2 [tissue level]
2. Key event: Suppression, Estrogen receptor (ER) activity [molecular level]
3. Key event: Hyperplasia, ovarian stromal cells [cellular level]
4. Key event: Hyperplasia, ovarian epithelium [tissue level]
5. Key event: Decrease, E2 blood concentrations at hypothalamus [tissue level]
6. Key event: Increased, secretion of GnRH from hypothalamus [cellular level]
7. Key event: Increased, secrection of FSH from anterior pituitary [cellular level]
8. Key event: Increased, secretion of LH from anterior pituitary [cellular level]
9. Adverse outcome: Promotion, ovarian adenomas [tissue level]
10. Adverse outcome: Promotion, ovarian granular cell tumors [cellular level]

Causal links:
- Decreased, Ovarian E2 leads to Decrease, E2 blood concentrations at hypothalamus (adjacent, evidence high)
- Decrease, E2 blood concentrations at hypothalamus leads to Increased, secretion of GnRH from hypothalamus (adjacent, evidence high)
- Increased, secretion of GnRH from hypothalamus leads to Increased, secrection of FSH from anterior pituitary (adjacent, evidence high)
- Increased, secretion of GnRH from hypothalamus leads to Increased, secretion of LH from anterior pituitary (adjacent, evidence high)
- Suppression, Estrogen receptor (ER) activity leads to Decrease, E2 blood concentrations at hypothalamus (non-adjacent, evidence high)
- Hyperplasia, ovarian epithelium leads to Promotion, ovarian adenomas (non-adjacent, evidence high)
- Hyperplasia, ovarian stromal cells leads to Promotion, ovarian granular cell tumors (non-adjacent, evidence high)
- Increased, secrection of FSH from anterior pituitary leads to Hyperplasia, ovarian stromal cells (non-adjacent, evidence moderate)
- Increased, secrection of FSH from anterior pituitary leads to Hyperplasia, ovarian epithelium (non-adjacent, evidence moderate)
- Increased, secretion of LH from anterior pituitary leads to Hyperplasia, ovarian stromal cells (non-adjacent, evidence high)

Prototypical stressors: Tamoxifen (CAS 10540-29-1); Raloxifene (CAS 84449-90-1); Fulvestrant (CAS 129453-61-8)

Taxa (evidence): CD-1 mouse (moderate), F344 rat (high)
Sex: Female (high)

References:
1. Capen, C. C. (2004). Mechanisms of hormone-mediated carcinogenesis of the ovary. Toxicologic pathology 32 Suppl 2, 1-5.
2. Cohen, I. R., Sims, M. L., Robbins, M. R., Lakshmanan, M. C., Francis, P. C., and Long, G. G. (2000). The reversible effects of raloxifene on luteinizing hormone levels and ovarian morphology in mice. Reproductive toxicology 14(1), 37-44.
3. Long, G. G., Cohen, I. R., Gries, C. L., Young, J. K., Francis, P. C., and Capen, C. C. (2001). Proliferative lesions of ovarian granulosa cells and reversible hormonal changes induced in rats by a selective estrogen receptor modulator. Toxicologic pathology 29(6), 719-26.